4-((1-butyl-3-phenylureido)methyl)-N-hydroxybenzamide
Rattus norvegicus, Comparative Toxicogenomics Database, MeSH C577944

4-((1-butyl-3-phenylureido)methyl)-N-hydroxybenzamide results in increased activity of protein:
- Cyp1a1 (PMID 39580082)

4-((1-butyl-3-phenylureido)methyl)-N-hydroxybenzamide results in increased expression of mRNA:
- Cyp1a1 (PMID 39580082)

Interactions in context:
- [Tetrachlorodibenzodioxin co-treated with 4-((1-butyl-3-phenylureido)methyl)-N-hydroxybenzamide] results in increased expression of ALDH3A1 mRNA (PMID 39580082)
- Tetrachlorodibenzodioxin promotes the reaction [4-((1-butyl-3-phenylureido)methyl)-N-hydroxybenzamide results in increased expression of CYP1A1 mRNA] (PMID 39580082)
- [Tetrachlorodibenzodioxin co-treated with 4-((1-butyl-3-phenylureido)methyl)-N-hydroxybenzamide] results in increased expression of PTGS2 mRNA (PMID 39580082)

Effects on cell and tissue processes:
- 4-((1-butyl-3-phenylureido)methyl)-N-hydroxybenzamide results in decreased histone deacetylase activity, in Epidermis, Keratinocytes, Cells, Cultured (PMID 39580082)
